MNXR172424: reaction in the MetaNetX namespace

Reaction: mTOR_Raptor (MNXM1099886) + FKBP38_RhebGTP (MNXM1099893) + PRAS40 (MNXM1099896) = RhebGTP (MNXM1099892) + mTOR_Raptor_PRAS40_FKBP38 (MNXM1099899)
Not balanced or not checked.
Compounds:
- mTOR_Raptor (MNXM1099886; sabiorkM:30425)
- FKBP38_RhebGTP (MNXM1099893; sabiorkM:30432)
- PRAS40 (MNXM1099896; sabiorkM:30437)
- RhebGTP (MNXM1099892; sabiorkM:30431)
- mTOR_Raptor_PRAS40_FKBP38 (MNXM1099899; sabiorkM:30441)

The same reaction in each source database:
- SABIO-RK 14578: RhebGTP + mTOR_Raptor_PRAS40_FKBP38 = mTOR_Raptor + FKBP38_RhebGTP + PRAS40
